SOX8: pathway-derived functional interactions
Reactome functional interaction network. Organism: Homo sapiens.

- SOX8 is acted on by [expression control] CTCF, EP300, GABPA, RAD21.